Caption: The arrows refer to the role of promotion, and the symbol of “┴” refers to the role of inhibition. Na+/H+ antiporter and mitochondrial Ca2+ uptake 1/2 (MICUs), and the P53-CypD signaling pathway is an important regulatory pathway for mPTP formation and calcium overload. Excessive calcium concentration in mitochondria can induce mitochondrial damage and apoptosis.
Paper: The Role of Mitochondria in Liver Ischemia-Reperfusion Injury: From Aspects of Mitochondrial Oxidative Stress, Mitochondrial Fission, Mitochondrial Membrane Permeable Transport Pore Formation, Mitophagy, and Mitochondria-Related Protective Measures. Haifeng Zhang, et al. Oxid Med Cell Longev. 2021;2021:6670579. PMC8275408, F3
Pathway figure: Mitochondria in Liver Ischemia-Reperfusion Injury: From Aspects of Mitochondrial Oxidative Stress, Mitochondrial Fission, Mitochondrial Membrane Permeable Transport Pore Formation, Mitophagy, and Mitochondria-Related Protective Measures
